Caption: Working Model of the UVR8 Photocycle.In response to UV-B irradiation, UVR8 homodimers dissociate instantly, which allows the UVR8 seven-bladed β-propeller domain to interact with the COP1 WD40 domain (a structurally related seven-bladed β-propeller). The activated UVR8 monomer then also binds to the COP1 WD40 domain with its C27 domain (indicated by the pink crescent labeled C) and initiates UV-B signaling. Release of the C27 domain from structural constraints in the UV-B light-activated UVR8 is thought to allow its interaction with COP1. The activated UVR8-COP1 signaling pathway induces RUP1 and RUP2 expression, forming a negative feedback loop. RUP1 and RUP2 are WD40-repeat proteins that are phylogenetically and structurally related to COP1. They interact solely with the C27 domain of UVR8 and facilitate UVR8 redimerization and disruption of the UVR8-COP1 interaction. Note that no stable RUP1/RUP2-UVR8-COP1 complex is known, but it is assumed here to occur transiently when RUP1 and RUP2 attach to the C27 domain of UVR8 while UVR8 and COP1 still interact via their β-propeller surfaces. In contrast with COP1, RUP1 and RUP2 proteins are still able to interact with the C27 domain in the inactive homodimeric UVR8. The COP1-interacting SPA proteins as well as the homodimeric constitution of COP1 are omitted from the model. cc, coiled coil; RING, Really Interesting New Gene; WD40, WD40 repeat domain.
Paper: Two Distinct Domains of the UVR8 Photoreceptor Interact with COP1 to Initiate UV-B Signaling in Arabidopsis. Ruohe Yin, et al. Plant Cell. 2015 Jan;27(1):202-213. PMC4330580, F7
Pathway figure: Working Model of the UVR8 Photocycle
